MNXR188293: KDO(2)-lipid IV(A) exchange

Reaction: alpha-Kdo-(2->4)-alpha-Kdo-(2->6)-lipid IVA (E. coli) (MNXM1104740) [side 1] = alpha-Kdo-(2->4)-alpha-Kdo-(2->6)-lipid IVA (E. coli) (MNXM1104740) [side 2]
Mass and charge balanced. Transport between compartments.
Compounds:
- alpha-Kdo-(2->4)-alpha-Kdo-(2->6)-lipid IVA (E. coli) (MNXM1104740; chebi:60365), C84H148N2O37P2, charge -6, SMILES CCCCCCCCCCC[C@@H](O)CC(=O)N[C@H]1[C@H](OC[C@H]2O[C@H](OP(=O)([O-])[O-])[C@H](NC(=O)C[C@H](O)CCCCCCCCCCC)[C@@H](OC(=O)C[C@H](O)CCCCCCCCCCC)[C@@H]2O)O[C@H](CO[C@]2(C(=O)[O-])C[C@@H](O[C@]3(C(=O)[O-])C[C@@H](O)[C@@H](O)[C@@H]([C@H](O)CO)O3)[C@@H](O)[C@@H]([C@H](O)CO)O2)[C@@H](OP(=O)([O-])[O-])[C@@H]1OC(=O)C[C@H](O)CCCCCCCCCCC

The same reaction in each source database:
- BiGG EX_kdo2lipid4_e (KDO(2)-lipid IV(A) exchange): KDO(2)-lipid IV(A) [model boundary] = KDO(2)-lipid IV(A) [extracellular]
- BiGG K2L4Atex (KDO(2)-lipid IV A transport via vector (periplasm to extracellular)): KDO(2)-lipid IV(A) [extracellular] = KDO(2)-lipid IV(A) [periplasm]
- ModelSEED rxn08761 (KDO(2)-lipid IV A transport via vector (periplasm to extracellular); K2L4Atex; KDO(2)-lipid IV A transport via vector): kdo2-lipid iva [outside] = kdo2-lipid iva [inside]
